Type: microRNA
Organism: Homo sapiens

Curated causal relations that act on it:
- TWIST1 (Twist-related protein 1) destabilizes [this microRNA] by post transcriptional regulation.
  Evidence (PMID 20473948; Homo sapiens): The miR-200 family (miR-200a, -200b, -200c, -141 and -429) and miR-205 are frequently silenced in advanced cancer and have been implicated in epithelial to mesenchymal transition (EMT) and tumor invasion by targeting the transcriptional repressors of E-cadherin, ZEB1 and ZEB2. ZEB1 is also known to repress miR-200c-141 transcription in a negative feedback loop, but otherwise little is known about the transcriptional regulation of the miR-200 family and miR-205. TWIST1 associates directly with the miR-200 and miR-205 promoters, and may act as a repressor of miR-200 and miR-205 expression.
- ZEB1 (Zinc finger E-box-binding homeobox 1) destabilizes [this microRNA] by post transcriptional regulation.
  Evidence (PMID 24627491; Homo sapiens): Epithelial-mesenchymal transition (EMT) is required for the specification of tissues during embryonic development and is recapitulated during the metastatic progression of tumors. The miR-200 family plays a critical role in enforcing the epithelial state with their expression lost in cells undergoing EMT. EMT can be mediated by activation of the ZEB1 and ZEB2 (ZEB) transcription factors, which repress miR-200 expression via a self-reinforcing double negative feedback loop to promote the mesenchymal state.
- ZEB2 (Zinc finger E-box-binding homeobox 2) destabilizes [this microRNA] by post transcriptional regulation.
  Evidence (PMID 24627491; Homo sapiens): Epithelial-mesenchymal transition (EMT) is required for the specification of tissues during embryonic development and is recapitulated during the metastatic progression of tumors. The miR-200 family plays a critical role in enforcing the epithelial state with their expression lost in cells undergoing EMT. EMT can be mediated by activation of the ZEB1 and ZEB2 (ZEB) transcription factors, which repress miR-200 expression via a self-reinforcing double negative feedback loop to promote the mesenchymal state.

Regulated entity: hsa-mir-200b-3p
Identifier: URS000014D9C1_9606